Organism: Thermoanaerobacter sp. (strain X514)

Sub-pathway: D-glyceraldehyde 3-phosphate and acetaldehyde from 2-deoxy-alpha-D-ribose 1-phosphate
Step 1 of 2: Phosphopentomutase, gene deoB (Teth514_0408), UniProt B0K346, EC 5.4.2.7
  2-deoxy-alpha-D-ribose 1-phosphate = 2-deoxy-D-ribose 5-phosphate [RHEA:27658]
  alpha-D-ribose 1-phosphate = D-ribose 5-phosphate [RHEA:18793]
  Cofactors: Mn(2+)
  Location: Cytoplasm
  Evidence for the pathway: by sequence model
Step 2 of 2: Deoxyribose-phosphate aldolase, gene deoC (Teth514_1345), UniProt B0K709, EC 4.1.2.4
  2-deoxy-D-ribose 5-phosphate = D-glyceraldehyde 3-phosphate + acetaldehyde [RHEA:12821]
  Location: Cytoplasm
  Function: Catalyzes a reversible aldol reaction between acetaldehyde and D-glyceraldehyde 3-phosphate to generate 2-deoxy-D-ribose 5-phosphate.
  Evidence for the pathway: by sequence model

Pathway: 2-deoxy-D-ribose 1-phosphate degradation (carbohydrate degradation) in Thermoanaerobacter sp. (strain X514).
